# Nuak1 (NUAK family, SNF1-like kinase, 1)

Organism: Mus musculus
Source: PhosphoSitePlus kinase-substrate dataset
Notation: residue and position, then seven residues on each side, with modifiable residues in lower case

Substrates (1):
- Cdkn1a (cyclin dependent kinase inhibitor 1A): S141 GRKRRQtsLTDFYHS (in vitro, human kinase); S78 GLPKVyLsPGSRSRD (in vitro, human kinase)
